A biochemical reaction

Equation:
beta-Citraurin + Oxygen <=> Crocetin dialdehyde + (3S)-3-Hydroxycyclocitral

Compounds:
- Oxygen (C00007, O2)
- Crocetin dialdehyde (C19730, C20H24O2)
- (3S)-3-Hydroxycyclocitral (C19731, C10H16O2)
- beta-Citraurin (C20894, C30H40O2)

Substrate-product pairs:
- Crocetin dialdehyde / beta-Citraurin (RC01690)
- (3S)-3-Hydroxycyclocitral / beta-Citraurin (RC02575)

Pathways:
- Biosynthesis of various plant secondary metabolites (map00999)
- Metabolic pathways (map01100)
- Biosynthesis of secondary metabolites (map01110)

This reaction is beta-citraurin:oxygen oxidoreductase (7,8-cleaving).
KEGG reaction R10844

Enzymes:
- 1.14.99.43 Transferred to (EC 1.13.11.84)

Orthologs:
- crocetin dialdehyde synthase (CCD2, K22458)

Comment:
- the second step of two-step reaction (see R09603, R10843+R10844)

Cross-references:
- RHEA: 43599
